Acetyl-CoA biosynthesis in Desulfovibrio desulfuricans (strain ATCC 27774 / DSM 6949 / MB)

Class: Metabolic intermediate biosynthesis

Sub-pathway: acetyl-CoA from acetate
Step 1 of 2: Acetate kinase, gene ackA (Ddes_0296), UniProt B8J374, EC 2.7.2.1
  acetate + ATP = acetyl phosphate + ADP [RHEA:11352]
  Cofactors: Mg(2+), Mn(2+)
  Location: Cytoplasm
  Function: Catalyzes the formation of acetyl phosphate from acetate and ATP. Can also catalyze the reverse reaction.
  Evidence for the pathway: by sequence model
